Automatic matches of the figure's words to Homo sapiens gene names (unchecked): CDK4, ATR, BRCA1, ERG

Caption: Model showing imipramine mechanism of action in breast cancers. Red boxes and lines indicate proteins/mechanisms that act to promote cancer growth and progression, while green boxes or lines represent proteins or pathways that inhibit breast cancer growth and progression. Based on our results, we propose that imipramine blocks breast cancer growth and progression by inhibiting cell cycle, DNA Repair, and ER-α signaling. We show that imipramine treatment leads to an increase in CDK inhibitors including p15, p21, and p27, which inhibit the activity of CDK4/6 and CDK2 (marked by X), consequently preventing the hyperphosphorylation and loss of activity of the RB protein. This leads to reduced E2F activity, reduced transcription of S phase genes, and increased G1/S cell cycle arrest. In addition to cell cycle progression, we show that imipramine treatment inhibits DNA Damage Response and DNA Repair pathway (marked by X), by inhibiting key players in the DNA Damage Response/DNA Repair pathway, including ATR, BRCA1, RAD51, and DNA-PKcs. We posit that reduced DNA repair leads to persistent/increased level of DNA damage and consequently apoptosis in imipramine-treated breast cancer cells. We propose that imipramine may block the growth and progression of ER + breast cancers by inhibiting ER-α signaling. Since effectors of DNA repair (such as FOXM1, RAD51 and BRCA1) and ER-a signaling functionally and physically crosstalk, our results suggest that imipramine inhibition of both DNA repair and ER-a signaling amplifies its anti-tumor effects on ER + breast cancers.
Paper: The antidepressant imipramine inhibits breast cancer growth by targeting estrogen receptor signaling and DNA repair events. Santosh Timilsina, et al. Cancer Lett. ;540:215717-215717. PMC10313451, F6
Pathway figure: Imipramine mechanism of action in breast cancers
